Left side:
- (2E)-octenal [(E)-oct-2-enal]: CHEBI:61748; formula C8H14O, charge 0; SMILES CCCCC/C=C/C=O
- NADP(+) [NADP(3−)]: CHEBI:58349; formula C21H25N7O17P3, charge -3; SMILES NC(=O)c1ccc[n+]([C@@H]2O[C@H](COP(=O)([O-])OP(=O)([O-])OC[C@H]3O[C@@H](n4cnc5c(N)ncnc54)[C@H](OP(=O)([O-])[O-])[C@@H]3O)[C@@H](O)[C@H]2O)c1
- H2O [water]: CHEBI:15377; formula H2O, charge 0; SMILES O
Right side:
- (2E)-octenoate [(2E)-oct-2-enoate]: CHEBI:143526; formula C8H13O2, charge -1; SMILES CCCCC/C=C/C(=O)[O-]
- NADPH [NADPH(4−)]: CHEBI:57783; formula C21H26N7O17P3, charge -4; SMILES NC(=O)C1=CN([C@@H]2O[C@H](COP(=O)([O-])OP(=O)([O-])OC[C@H]3O[C@@H](n4cnc5c(N)ncnc54)[C@H](OP(=O)([O-])[O-])[C@@H]3O)[C@@H](O)[C@H]2O)C=CC1
- 2 x H(+) [hydron]: CHEBI:15378; formula H, charge 1; SMILES [H+]
Reaction SMILES (left to right): [H]C(=O)/C=C/CCCCC.NC(=O)C1=CC=C[N+]([C@@H]2O[C@H](COP(=O)([O-])OP(=O)([O-])OC[C@H]3O[C@@H](N4C=NC5=C4N=CN=C5N)[C@H](OP(=O)([O-])[O-])[C@@H]3O)[C@@H](O)[C@H]2O)=C1.[H]O[H]>>CCCCC/C=C/C(=O)[O-].NC(=O)C1=CN([C@@H]2O[C@H](COP(=O)([O-])OP(=O)([O-])OC[C@H]3O[C@@H](N4C=NC5=C4N=CN=C5N)[C@H](OP(=O)([O-])[O-])[C@@H]3O)[C@@H](O)[C@H]2O)C=CC1.[H+].[H+]
Status: approved, chemically balanced.

Enzymes curated in Swiss-Prot (9 proteins, 5 organisms):
- Homo sapiens (Human): ALDH3A1, Aldehyde dehydrogenase 3A1 (P30838; physiological direction left-to-right; experimental; PMID:12943535); ALDH3B1, Aldehyde dehydrogenase family 3 member B1 (P43353; physiological direction left-to-right; experimental; PMID:17382292)
- Bos taurus (Bovine): ALDH3A1, Aldehyde dehydrogenase 3A1 (P30907; physiological direction left-to-right; by similarity); ALDH3B1, Aldehyde dehydrogenase family 3 member B1 (Q1JPA0; physiological direction left-to-right; by similarity)
- Canis lupus familiaris (Dog) (Canis familiaris): ALDH3A1, Aldehyde dehydrogenase 3A1 (A3RF36; physiological direction left-to-right; by similarity)
- Mus musculus (Mouse): Aldh3a1, Aldehyde dehydrogenase 3A1 (P47739; physiological direction left-to-right; by similarity); Aldh3b1, Aldehyde dehydrogenase family 3 member B1 (Q80VQ0; physiological direction left-to-right; by similarity)
- Rattus norvegicus (Rat): Aldh3a1, Aldehyde dehydrogenase 3A1 (P11883; physiological direction left-to-right; by similarity); Aldh3b1, Aldehyde dehydrogenase family 3 member B1 (Q5XI42; physiological direction left-to-right; by similarity)

Literature: PMID:17382292

These participants make up RHEA:59916: (2E)-octenal + NADP(+) + H2O = (2E)-octenoate + NADPH + 2 H(+)
Gene Ontology function: GO:0033721 aldehyde dehydrogenase (NADP+) activity
Specific form of: a medium-chain fatty aldehyde + NADP(+) + H2O = a medium-chain fatty acid + NADPH + 2 H(+) (RHEA:80815)
